Possible Homo sapiens genes, matched automatically to the figure's text: NLRP3, GSDMD, GSDME, ULK2, ULK1, ATG13, AMBRA1, MTOR, ATG101, ATG14, MLKL, RIPK3, RIPK1, FADD

Caption: Mechanism of action of natural product-targeted modulation of PCD for the treatment of CRC. Apoptosis is regulated by internal and external pathways, the Bcl-2 family regulates the release of cytochrome c from mitochondria and activates Caspase-9 and Caspase-3/7; the exogenous pathway promotes cell death by activating Caspase-3/7 through Caspase-8. Autophagy is the response of the ULK1 complex (ULK1/Atg13/FIP200) to nutrient deficiency by phosphorylating Beclin1; the latter forms the Vps34-Atg6 complex with Atg14, which drives nucleation of the autophagosome membrane and completes autophagosome formation. Ferroptosis is iron-dependent cell death, where ROS excess triggers lipid peroxidation via Fe2+ catalysis, GSH and GPX-4 antioxidant deficiencies, and Fe2+ to Fe3+ conversion led to cell death. Pyroptosis is triggered by NLRP3 activation of caspase-1/18, which shears GSDMD and forms pores that trigger cell rupture and inflammatory responses. Necroptosis is a receptor-mediated cell death mechanism mediated by RIPK1, RIPK3. RIPK1 binds to FADD to activate caspase-8, which induces apoptosis; under specific conditions, RIPK3 activates MLKL, which leads to rupture of the cell membrane and triggers necroptotic cell death. Created with Biorender.com
Paper: Natural products target programmed cell death signaling mechanisms to treat colorectal cancer. Ya Zheng, et al. Front Pharmacol. 2025;16(NA). PMC12058791, F1
Pathway figure: Action of natural product-targeted modulation of PCD for the treatment of CRC
